Organism: Homo sapiens
Source: PhosphoSitePlus regulatory sites

Modified sites with a known effect (2):
- S389 phosphorylation: LKEAEEEsSGGEEED | domain W2 | function: molecular association, regulation | process: cell cycle regulation; translation, altered | protein binding: eIF2-alpha (induced) | PMID 16227438; 18649047
- S390 phosphorylation: KEAEEESsGGEEEDE | domain W2 | function: molecular association, regulation | process: cell cycle regulation; translation, altered | protein binding: eIF2-alpha (induced) | PMID 16227438; 18649047

Protein: EIF5 (eukaryotic translation initiation factor 5)
Protein type: Translation; Translation initiation
UniProt: P55010
